Polysulfide (cpd20940) in ModelSEED biochemistry

formula H2S3, charge 0

Synonyms: (Sulfide)n; Polysulfane

KEGG C19692

Formed in:
- H2S + C15602 <=> Polysulfide + p-Hydroquinone (rxn40041, EC 1.8.5.-)
- NADP + H2S <=> NADPH + H+ + Polysulfide (rxn40292, EC 1.8.1.19)
Consumed in:
- H2 + Polysulfide <=> H2S (rxn40203, EC 1.12.98.4)